EC 6.2.2.1: thioglycine synthase (BRENDA)

Dong, S.; Liu, A.; Mahanta, N.; Mitchell, D.; Nair, S. Mechanistic basis for ribosomal peptide backbone modifications (2019), ACS Cent. Sci., 5, 842-851 .
Organisms: Methanocaldococcus jannaschii
Natural substrates and products: ATP + sulfide + [methyl-coenzyme M reductase alpha-subunit McrA]-glycine -> ADP + phosphate + [methyl-coenzyme M reductase alpha-subunit McrA]-thioglycine
Substrates and products: ATP + sulfide + GGRLGFYGYDLQD -> ADP + phosphate + GGRLGFY(thioglycine)YDLQD
Metals and ions: Mg2+ (required)
KM: 0.0599 mM for GGRLGFYGYDLQD (at pH 7.5 and 37°C)
kcat: 0.053 s-1 for GGRLGFYGYDLQD (at pH 7.5 and 37°C)
kcat/KM: 0.89 mM-1 s-1 for GGRLGFYGYDLQD (at pH 7.5 and 37°C)
Variants: I367F (the mutant shows 74% of wild type activity); I367W (the mutant shows 12% of wild type activity); I367Y (the mutant shows 13% of wild type activity); R177K (the mutant shows 5% of wild type activity); R177M (the mutant shows 7% of wild type activity); R278A (the mutant shows 66% of wild type activity); R278D (the mutant shows 39% of wild type activity); R278K (the mutant shows 104% of wild type activity); R86A (the mutant shows 27% of wild type activity); R86K (the mutant shows 10% of wild type activity); R86M (the mutant shows 16% of wild type activity); T154A (the mutant shows 4% of wild type activity); T366F (the mutant shows 62% of wild type activity); W180F (the mutant shows 25% of wild type activity); W180V (the mutant shows 25% of wild type activity); W303A (the mutant shows 30% of wild type activity); Y143A (the mutant shows 52% of wild type activity); Y143F (the mutant shows 105% of wild type activity); Y143L (the mutant shows 57% of wild type activity); Y66A (the mutant shows 19% of wild type activity); Y66F (the mutant shows 31% of wild type activity); Y66G (the mutant shows 30% of wild type activity); Y66L (the mutant shows 23% of wild type activity)
Names used: ycaO

Burkhart, B.; Schwalen, C.; Mann, G.; Naismith, J.; Mitchell, D. YcaO-dependent posttranslational amide activation biosynthesis, structure, and function (2017), Chem. Rev., 117, 5389-5456 .
Organisms: Streptomyces
Protein: olivoviridis
Names used: tvaH Streptomyces olivoviridis ycaO Streptomyces olivoviridis

Nayak, D.; Mahanta, N.; Mitchell, D.; Metcalf, W. Post-translational thioamidation of methyl-coenzyme M reductase, a key enzyme in methanogenic and methanotrophic Archaea (2017), eLife, 6, e29218 .
Organisms: Methanosarcina acetivorans
Natural substrates and products: ATP + sulfide + a [methyl-coenzyme M reductase alpha-subunit McrA]-glycine465 -> ADP + phosphate + a [methyl-coenzyme M reductase alpha-subunit McrA]-thioglycine465
Function: malfunction (enzyme loss is associated with growth defects)
Names used: ycaO

Mahanta, N.; Liu, A.; Dong, S.; Nair, S.; Mitchell, D. Enzymatic reconstitution of ribosomal peptide backbone thioamidation (2018), Proc. Natl. Acad. Sci. USA, 115, 3030-3035 .
Organisms: Methanocaldococcus jannaschii, Methanosarcina acetivorans, Methanopyrus kandleri
Protein: MK0115 (Q8TZ25) [Methanopyrus kandleri]
Natural substrates and products: ATP + sulfide + [methyl-coenzyme M reductase alpha-subunit McrA]-glycine465 -> ADP + phosphate + [methyl-coenzyme M reductase alpha-subunit McrA]-thioglycine465 [Methanocaldococcus jannaschii, Methanosarcina acetivorans, Methanopyrus kandleri]
Substrates and products: ATP + sulfide + RLGFFGFDLQD -> ADP + phosphate + RLGFF(thioglycine)FDLQD [Methanocaldococcus jannaschii, Methanosarcina acetivorans, Methanopyrus kandleri]
Cofactors: ATP [Methanocaldococcus jannaschii, Methanosarcina acetivorans, Methanopyrus kandleri]
Metals and ions: Mg2+ (20 mM used in assay conditions) [Methanocaldococcus jannaschii, Methanosarcina acetivorans, Methanopyrus kandleri]
Activators (+): TfuA may allosterically activate the enzyme or assist in the delivery of sulfide to the substrate [Methanocaldococcus jannaschii, Methanosarcina acetivorans, Methanopyrus kandleri]
Inhibitors (-): ALGFFGFDLQD [Methanocaldococcus jannaschii, Methanopyrus kandleri, Methanosarcina acetivorans]; RAGFFGFDLQD [Methanocaldococcus jannaschii, Methanopyrus kandleri, Methanosarcina acetivorans]; RLAFFGFDLQD [Methanocaldococcus jannaschii, Methanopyrus kandleri, Methanosarcina acetivorans]; RLGAFGFDLQD [Methanocaldococcus jannaschii, Methanopyrus kandleri, Methanosarcina acetivorans]; RLGFAGFDLQD [Methanocaldococcus jannaschii, Methanopyrus kandleri, Methanosarcina acetivorans]; RLGFFAFDLQD [Methanocaldococcus jannaschii, Methanopyrus kandleri, Methanosarcina acetivorans]; RLGFFGADLQD [Methanocaldococcus jannaschii, Methanopyrus kandleri, Methanosarcina acetivorans]; RLGFFGFALQD [Methanocaldococcus jannaschii, Methanopyrus kandleri, Methanosarcina acetivorans]; RLGFFGFDAQD [Methanocaldococcus jannaschii, Methanopyrus kandleri, Methanosarcina acetivorans]; RLGFFGFDLAD [Methanocaldococcus jannaschii, Methanopyrus kandleri, Methanosarcina acetivorans]; RLGFFGFDLQA [Methanocaldococcus jannaschii, Methanopyrus kandleri, Methanosarcina acetivorans]; RLGFFGFDLQD [Methanocaldococcus jannaschii, Methanopyrus kandleri, Methanosarcina acetivorans]
Ki: 0.0007 mM for RLGFFGFDLQD (at pH 7.5 and 25°C) [Methanosarcina acetivorans]; 0.00077 mM for ALGFFGFDLQD (at pH 7.5 and 25°C) [Methanosarcina acetivorans]; 0.0009 mM for RLGFFGADLQD (at pH 7.5 and 25°C) [Methanosarcina acetivorans]; 0.0022 mM for RLGFFGFDLQA (at pH 7.5 and 25°C) [Methanosarcina acetivorans]; 0.008 mM for RLGFAGFDLQD (at pH 7.5 and 25°C) [Methanosarcina acetivorans]; 0.0083 mM for RLGFFGFALQD (at pH 7.5 and 25°C) [Methanosarcina acetivorans]; 0.0096 mM for RLGFFAFDLQD (at pH 7.5 and 25°C) [Methanosarcina acetivorans]; 0.0102 mM for RLGFFGFDAQD (at pH 7.5 and 25°C) [Methanosarcina acetivorans]; 0.0103 mM for RLAFFGFDLQD (at pH 7.5 and 25°C) [Methanosarcina acetivorans]; 0.0169 mM for RLGFFGFDLAD (at pH 7.5 and 25°C) [Methanosarcina acetivorans]; 0.02 mM for RLGAFGFDLQD (at pH 7.5 and 25°C) [Methanosarcina acetivorans]; 0.0201 mM for RAGFFGFDLQD (at pH 7.5 and 25°C) [Methanosarcina acetivorans]
Variants: D40A (the mutant shows reduced activity compared to the wild type enzyme) [Methanopyrus kandleri]; D48A (the mutant shows no activity) [Methanosarcina acetivorans]; E156A (the mutant shows wild type activity) [Methanopyrus kandleri]; E164A (the mutant shows no activity) [Methanopyrus kandleri]; E167A (the mutant shows no activity) [Methanopyrus kandleri]; E201A (the mutant shows no activity) [Methanosarcina acetivorans]; E251A (the mutant shows no activity) [Methanopyrus kandleri]; E78A (the mutant shows no activity) [Methanopyrus kandleri]; E81A (the mutant shows no activity) [Methanopyrus kandleri]; E87A (the mutant shows no activity) [Methanosarcina acetivorans]; E90A (the mutant shows no activity) [Methanosarcina acetivorans]; K408* (the mutant shows wild type activity) [Methanosarcina acetivorans]; K419* (the mutant shows wild type activity) [Methanosarcina acetivorans]; K64A (the mutant shows reduced activity compared to the wild type enzyme) [Methanopyrus kandleri]; M367* (the mutant shows reduced activity compared to the wild type enzyme) [Methanopyrus kandleri]; P16A (the mutant shows wild type activity) [Methanopyrus kandleri]; P372* (the mutant shows wild type activity) [Methanopyrus kandleri]; Q160A (the mutant shows wild type activity) [Methanopyrus kandleri]; Q254A (the mutant shows no activity) [Methanopyrus kandleri]; Q70A (the mutant shows wild type activity) [Methanopyrus kandleri]; R12A (the mutant shows wild type activity) [Methanopyrus kandleri]; R247A (the mutant shows reduced activity compared to the wild type enzyme) [Methanopyrus kandleri]; R40A (the mutant shows wild type activity) [Methanosarcina acetivorans]; R414* (the mutant shows wild type activity) [Methanosarcina acetivorans]; S74A (the mutant shows reduced activity compared to the wild type enzyme) [Methanopyrus kandleri]; W421* (the mutant shows wild type activity) [Methanosarcina acetivorans]
Subunits: monomer (1 * about 80000, SDS-PAGE) [Methanocaldococcus jannaschii, Methanosarcina acetivorans, Methanopyrus kandleri]
Crystal structure: enzyme in complex with ACP-Mg2+, hanging drop vapor diffusion method, using 0.02 M sodium formate, 0.02 M ammonium acetate, 0.02 M sodium citrate (tribasic), 0.02 M sodium potassium tartrate, 0.02 M sodium oxamate, 0.05 M HEPES pH 7.5, 0.05 M MOPS pH 7.5, 20% (v/v) glycerol, and 10% (w/v) PEG 4000 [Methanopyrus kandleri]
Cloning: expressed in Escherichia coli BL21-RIPL (DE3) cells [Methanocaldococcus jannaschii, Methanosarcina acetivorans, Methanopyrus kandleri]
Purification: amylose resin column chromatography and Ni-NTA column chromatography [Methanocaldococcus jannaschii, Methanosarcina acetivorans, Methanopyrus kandleri]
Names used: ycaO [Methanocaldococcus jannaschii, Methanosarcina acetivorans, Methanopyrus kandleri]